SynGO synapse annotation of Abi1
GO-CAM causal activity model. Organism: Rattus norvegicus.
Rationale: Authors study the localization of Abi-1 in rat hippocampal cultures and rat brain using a monoclonal antibody against Abi-1. Immunoelectron microscopy revealed Abi-1 at postsynaptic densities. In line with this, immunostaining of Abi-1 showed colocalization of the protein with Shank3, a postsynaptic excitatory marker, while coimmunostaining with the presynaptic marker bassoon revealed a juxtaposed pattern, in agreement with the postsynaptic localization of Abi-1. Subcellular fractionation revealed enrichment of Abi-1 in PSD fractions. 14/3/2017 Pim - Abi1 shown to interact directly with Shank3 but not with Shank1 (Fig.1). Shank3 is a typical PSD protein.. Experimental description: From M&M: - Cell culture experiments of rat hippocampal primary neurons (embryonic day-18-21; E18-21). - For isolation of subcellular protein factions and Western Blot analysis tissue from adult rats was homogenized.

Annotated activities:
1. activity of Abi1 [cell fractionation, cell-based assay, confocal microscopy, direct assay, electron microscopy, immunodetection assay, qualitative western immunoblotting: PMID 17304222]
   occurs in: postsynaptic density (part of glutamatergic synapse (part of hippocampal formation)) [PMID 17304222]

2. activity of Abi1 [cell fractionation, cell-based assay, confocal microscopy, direct assay, electron microscopy, immunodetection assay, qualitative western immunoblotting: PMID 17304222]
   occurs in: postsynaptic density (part of glutamatergic synapse (part of brain)) [PMID 17304222]

Gene products: Abi1